BLA_0143 regulon
Bifidobacterium angulatum DSM 20098, RegPrecise 3

Biological process: Carbohydrate metabolism
Regulator family: LacI
Regulator locus tag: BIFANG_00310
Regulog: BLA_0143 - Bifidobacteriaceae
Regulator type: Transcription factor
Size: 1 genes in 1 operons
Method: comparative genomics reconstruction; positions are relative to the first gene's start codon

Regulated operons:
Operon BLA_0143
  Site: TGGCTGAAGCGCTTCTTGCA at -41 (score 4.3)
  BLA_0143 (BIFANG_00310): Transcriptional regulator, LacI family
